Left side:
- hexanal: CHEBI:88528; formula C6H12O, charge 0; SMILES CCCCCC=O
- NADP(+) [NADP(3−)]: CHEBI:58349; formula C21H25N7O17P3, charge -3; SMILES NC(=O)c1ccc[n+]([C@@H]2O[C@H](COP(=O)([O-])OP(=O)([O-])OC[C@H]3O[C@@H](n4cnc5c(N)ncnc54)[C@H](OP(=O)([O-])[O-])[C@@H]3O)[C@@H](O)[C@H]2O)c1
Right side:
- (E)-hex-2-enal [(2E)-hexenal]: CHEBI:28913; formula C6H10O, charge 0; SMILES CCC/C=C/C=O
- NADPH [NADPH(4−)]: CHEBI:57783; formula C21H26N7O17P3, charge -4; SMILES NC(=O)C1=CN([C@@H]2O[C@H](COP(=O)([O-])OP(=O)([O-])OC[C@H]3O[C@@H](n4cnc5c(N)ncnc54)[C@H](OP(=O)([O-])[O-])[C@@H]3O)[C@@H](O)[C@H]2O)C=CC1
- H(+) [hydron]: CHEBI:15378; formula H, charge 1; SMILES [H+]
Reaction SMILES (left to right): [H]C(=O)CCCCC.NC(=O)C1=CC=C[N+]([C@@H]2O[C@H](COP(=O)([O-])OP(=O)([O-])OC[C@H]3O[C@@H](N4C=NC5=C4N=CN=C5N)[C@H](OP(=O)([O-])[O-])[C@@H]3O)[C@@H](O)[C@H]2O)=C1>>CCC/C=C/C=O.NC(=O)C1=CN([C@@H]2O[C@H](COP(=O)([O-])OP(=O)([O-])OC[C@H]3O[C@@H](N4C=NC5=C4N=CN=C5N)[C@H](OP(=O)([O-])[O-])[C@@H]3O)[C@@H](O)[C@H]2O)C=CC1.[H+]
Status: approved, chemically balanced.

Enzymes curated in Swiss-Prot (7 proteins, 7 organisms):
- Homo sapiens (Human): PTGR1, Prostaglandin reductase 1 (Q14914; physiological direction right-to-left; experimental; PMID:25619643)
- Bos taurus (Bovine): PTGR1, Prostaglandin reductase 1 (Q3SZJ4; physiological direction right-to-left; by similarity)
- Cavia porcellus (Guinea pig): Ptgr1, Prostaglandin reductase 1 (Q9EQZ5; physiological direction right-to-left; by similarity)
- Mus musculus (Mouse): Ptgr1, Prostaglandin reductase 1 (Q91YR9; physiological direction right-to-left; by similarity)
- Oryctolagus cuniculus (Rabbit): PTGR1, Prostaglandin reductase 1 (Q28719; physiological direction right-to-left; by similarity)
- Rattus norvegicus (Rat): Ptgr1, Prostaglandin reductase 1 (P97584; physiological direction right-to-left; by similarity)
- Sus scrofa (Pig): PTGR1, Prostaglandin reductase 1 (Q29073; physiological direction right-to-left; by similarity)

Literature: PMID:25619643

These participants make up RHEA:50776: hexanal + NADP(+) = (E)-hex-2-enal + NADPH + H(+)
Specific form of: 2,3-saturated fatty aldehyde + NADP(+) = (2E)-fatty aldehyde + NADPH + H(+) (RHEA:44724)
